Pathway: pentose phosphate pathway
Organism: Cupriavidus taiwanensis (strain DSM 17343 / BCRC 17206 / CCUG 44338 / CIP 107171 / LMG 19424 / R1) (Ralstonia taiwanensis (strain LMG 19424))

Class: Carbohydrate degradation

Sub-pathway: D-ribose 5-phosphate from D-ribulose 5-phosphate (non-oxidative stage)
Step 1 of 1: Ribose-5-phosphate isomerase A, gene rpiA (RALTA_A1890), UniProt B3R1I3, EC 5.3.1.6
  aldehydo-D-ribose 5-phosphate = D-ribulose 5-phosphate [RHEA:14657]
  Evidence for the pathway: by sequence model

Sub-pathway: D-glyceraldehyde 3-phosphate and beta-D-fructose 6-phosphate from D-ribose 5-phosphate and D-xylulose 5-phosphate (non-oxidative stage)
Step 2 of 3: Transaldolase, gene tal (RALTA_A1891), UniProt B3R1I4, EC 2.2.1.2
  D-sedoheptulose 7-phosphate + D-glyceraldehyde 3-phosphate = D-erythrose 4-phosphate + beta-D-fructose 6-phosphate [RHEA:17053]
  Location: Cytoplasm
  Evidence for the pathway: by sequence model
